Role of the inflammation-associated transcription factor signaling pathway (NFKB) and mitogen-activated protein kinase (MAPK) pathways in the inflammatory response
Phytochemicals as Anti-Inflammatory Agents in Animal Models of Prevalent Inflammatory Diseases. Seong Ah Shin, et al. Molecules. 2020 Dec;25(24):5932. PMC7765227, Figure 2

Role of the inflammation-associated transcription factor signaling pathway (NF-κB) and mitogen-activated protein kinase (MAPK) pathways in the inflammatory response. NF-κB and MAPK signaling can be activated by the binding of diverse ligands to receptors. In NF-κB signaling, various adapter proteins and signaling kinases lead to activation of the IKK complex, which then phosphorylates IκBα. Proteasomes can degrade phosphorylated IκBα. The free p50/p65 complex can translocate to the nucleus and activate transcription of active genes, such as cytokines, chemokines, adhesion molecules, and enzyme-related pro-inflammatory factors. In MAPK signaling, activated Myd88 by stimuli recruits TRAF6 to assemble a MyD88 signaling complex and subsequently facilitates TAK1 activation by TRAF6. Activated TAK1 mediates the stimulation of MAPKs, which activate AP-1, a transcription factor involved in inflammation. Additionally, activator protein-1 (AP-1) and NF-κB can induce the transcription of inflammatory genes. The signaling steps are affected by phytochemicals in the NF-κB and MAPK pathway axes.

Text mining of the figure suggests these Homo sapiens genes: MYD88, IL1B, TRAF6, VCAM1, ICAM1
